Pathway: polypeptide chain elongation
Organism: Nostoc sp. (strain PCC 7120 / SAG 25.82 / UTEX 2576)

Class: Protein biosynthesis

Member: Elongation factor P, gene efp (all5058), UniProt Q44247
  Location: Cytoplasm
  Function: Involved in peptide bond synthesis. Stimulates efficient translation and peptide-bond synthesis on native or reconstituted 70S ribosomes in vitro. Probably functions indirectly by altering the affinity of the ribosome for aminoacyl-tRNA, thus increasing their reactivity as acceptors for peptidyl transferase (By similarity).
